Gabapentin Action Pathway (SMP0124712)

Organism: Homo sapiens
Category: Metabolite Pathway / Drug Action

Description:
Gabapentin is an anticonvulsant medication used in the management of peripheral neuropathic pains, postherpetic neuralgia, and partial-onset seizures. Gabapentin acts at the nerve terminals of neurons. When an action potential arrives at the nerve terminal, calcium channels are activated allowing influx of calcium ions, which stimulates the release of neurotransmitters by causing the exocytotic vesicle filled with neurotransmitters to fuse with the membrane. The release of excitatory neurotransmitters like glutamate contribute to neuropathic pain and seizures. The role of gabapentin is to bind to the α2δ-1 subunit of voltage-gated calcium channels, thereby inhibiting the voltage gated calcium channels. In this case, when an action potential arrives at the nerve terminal, calcium ion influx is prevented and the release of glutamate neurotransmitter does not occur.

Proteins:
Voltage-dependent calcium channel subunit alpha-2/delta-1 (CACNA2D1, P54289); Voltage-dependent calcium channel subunit alpha-2/delta-2 (CACNA2D2, Q9NY47); Voltage-dependent N-type calcium channel subunit alpha-1B (CACNA1B, Q00975); Glutamate [NMDA] receptor subunit zeta-1 (GRIN1, Q05586); Glutamate [NMDA] receptor subunit epsilon-1 (GRIN2A, Q12879); Glutamate [NMDA] receptor subunit 3A (GRIN3A, Q8TCU5); Sodium channel subunit beta-1 (SCN1B, Q07699); Vesicular glutamate transporter 3 (SLC17A8, Q8NDX2); Sodium channel protein type 10 subunit alpha (SCN10A, Q9Y5Y9)

Genes in the diagram:
GRIA1, GRIA2

Compounds and other labels in the diagram:
Calcium; Gabapentin; Sodium

References:
PMID 29630280, PMID 9839820, PMID 16641997, PMID 21248752, PMID 7851891, PMID 19710327, PMID 29992740, PMID 1309651, PMID 15489334, PMID 8107964, PMID 9880589